Syringomycin
KEGG compound C12268

## Properties
- Formula: C44H66ClN14O17R
- Sequence: 0 FA  1 Ser  2 D-Ser  3 Dab  4 D-Dab  5 Arg  6 Phe  7 Dhb  8 Asp 9 Thr  (Cyclization: 1-9)
- Type: NRP
- Organism: Pseudomonas syringae (pv. syringae)
- Gene: 1-8 syrE [UP:O85168]; 9 syrB1 [UP:Q52400]

## Pathways
- Nonribosomal peptide structures (map01054)

## Comment
- 0 FA is 3-hydroxy-fatty acid.
- 8 Asp is modified by 3-hydroxy. (i.e. 3-L-threo-Hydroxyaspartic acid, (3-OH)Asp)
- 9 Thr is modified by 4-chloro. (i.e. 4-Chlorothreonine, (4-Cl)Thr)

## Cross-references
- CAS: 11140-67-3
- PubChem: 14413
- ChEBI: 32174
